Curated chemical-gene interactions, Comparative Toxicogenomics Database (part 2 of 7)
Organism: Homo sapiens

- Plant Extracts inhibits the reaction [[the compound co-treated with Maneb] results in increased expression of CASP3 protein modified form] (PMID 34897981)
- PRKN protein inhibits the reaction [the compound results in increased activity of CASP3 protein] (PMID 30144575)
- PTGDS mutant form promotes the reaction [the compound results in increased cleavage of CASP3 protein] (PMID 22043816)
- [PTGDS protein results in decreased susceptibility to the compound] which results in decreased cleavage of CASP3 protein (PMID 22043816)
- pyrazolanthrone inhibits the reaction [the compound results in increased expression of CASP3 protein modified form] (PMID 28474156)
- salubrinal inhibits the reaction [the compound results in increased activity of CASP3 protein] (PMID 19735704, 20929985, 28986289)
- salvin inhibits the reaction [the compound results in increased activity of CASP3 protein] (PMID 26686574)
- SB 203580 inhibits the reaction [the compound results in increased activity of CASP3 protein] (PMID 31381934, 33592258)
- SYT1 protein inhibits the reaction [the compound results in increased cleavage of CASP3 protein] (PMID 39059605)
- TLR9 protein promotes the reaction [the compound results in increased expression of CASP3 protein modified form] (PMID 28363843)
- CAT protein inhibits the reaction [the compound results in increased activity of CASP7 protein] (PMID 24866057)
- 6-bromoindirubin-3'-oxime promotes the reaction [the compound results in increased expression of CASP8 protein modified form] (PMID 28414160)
- the compound promotes the reaction [TNFRSF10B protein binds to CASP8 protein] (PMID 28414160)
- [Mifepristone co-treated with NFE2L2 protein] inhibits the reaction [the compound results in increased expression of CASP9 mRNA] (PMID 22736252)
- PRKN protein inhibits the reaction [the compound results in increased activity of CASP9 protein] (PMID 30144575)
- PTGDS mutant form promotes the reaction [the compound results in increased cleavage of CASP9 protein] (PMID 22043816)
- [PTGDS protein results in decreased susceptibility to the compound] which results in decreased cleavage of CASP9 protein (PMID 22043816)
- salvin inhibits the reaction [the compound results in increased activity of CASP9 protein] (PMID 26686574)
- CAT protein affects the susceptibility to the compound (PMID 11178967)
- CAT protein inhibits the reaction [[CYP2E1 protein co-treated with the compound] results in increased expression of KLF6 protein] (PMID 22486562)
- CAT protein inhibits the reaction [the compound results in decreased expression of GCLC protein] (PMID 24866057)
- CAT protein inhibits the reaction [the compound results in decreased expression of NFE2L2 mRNA] (PMID 24866057)
- CAT protein inhibits the reaction [the compound results in increased activity of ODC1 protein] (PMID 7662713)
- CAT protein inhibits the reaction [the compound results in increased expression of JUN mRNA] (PMID 7662713)
- CAT protein inhibits the reaction [the compound results in increased expression of MIR153 mRNA] (PMID 24866057)
- CAT protein inhibits the reaction [[POR protein results in increased metabolism of the compound] which results in increased abundance of Hydrogen Peroxide] (PMID 21215309)
- CAT protein modified form results in increased susceptibility to the compound (PMID 10751631)
- CAT protein results in decreased susceptibility to the compound (PMID 10751631, 10754530)
- CAT protein results in increased susceptibility to the compound (PMID 14759608)
- Dimethyl Sulfoxide inhibits the reaction [the compound results in increased expression of CAT mRNA] (PMID 9169468)
- IL1A protein promotes the reaction [the compound results in increased expression of CAT protein] (PMID 8317554)
- IL1B protein promotes the reaction [the compound results in increased expression of CAT protein] (PMID 8317554)
- [Mifepristone co-treated with NFE2L2 protein] inhibits the reaction [the compound results in decreased activity of CAT protein] (PMID 22736252)
- [NR1I2 protein results in decreased activity of CAT protein] which results in increased susceptibility to the compound (PMID 16195250)
- [the compound co-treated with Thioctic Acid] results in increased expression of CAT mRNA (PMID 23649336)
- [Plant Extracts co-treated with the compound] results in increased expression of CAT mRNA (PMID 24141985)
- Plant Extracts promotes the reaction [the compound results in increased expression of CAT mRNA] (PMID 30243747)
- [SOD1 protein co-treated with CAT protein] results in decreased susceptibility to the compound (PMID 16677106)
- TNF protein promotes the reaction [the compound results in increased expression of CAT protein] (PMID 8317554)
- [the compound co-treated with Antigens, Dermatophagoides] results in increased expression of CCL15 mRNA (PMID 34097952)
- [the compound co-treated with Antigens, Dermatophagoides] results in increased expression of CCL20 mRNA (PMID 34097952)
- [CCN2 protein co-treated with the compound] affects the expression of MMP2 mRNA (PMID 26129822)
- [CCN2 protein co-treated with the compound] affects the expression of MMP9 mRNA (PMID 26129822)
- [CCN2 protein co-treated with the compound] affects the expression of TIMP1 mRNA (PMID 26129822)
- [the compound co-treated with TGFB1 protein] results in increased expression of CCN2 mRNA (PMID 26129822)
- Saralasin inhibits the reaction [the compound results in increased expression of CCN2 mRNA] (PMID 20035857)
- Saralasin inhibits the reaction [the compound results in increased expression of CCN2 protein] (PMID 20035857)
- TGFB1 protein promotes the reaction [the compound results in increased expression of CCN2 protein] (PMID 27682480)
- Triamcinolone Acetonide promotes the reaction [the compound results in increased expression of CCN2 mRNA] (PMID 15728566)
- tricarbonylchloro(glycinato)ruthenium(II) inhibits the reaction [the compound results in increased expression of CCN2 protein] (PMID 33737140)
- LGK974 inhibits the reaction [the compound results in decreased expression of CCND1 protein] (PMID 30205152)
- WNT1 protein inhibits the reaction [the compound results in decreased expression of CCND1 mRNA] (PMID 30171970)
- THBS1 protein affects the reaction [the compound results in increased expression of CD47 protein] (PMID 30419666)
- HOTAIR mRNA affects the reaction [the compound results in decreased expression of CDH1 protein] (PMID 34364922)
- HPGD protein inhibits the reaction [the compound results in decreased expression of CDH1 protein] (PMID 35817254)
- MIR17 mRNA promotes the reaction [the compound results in decreased expression of CDH1 protein] (PMID 34364922)
- MIR26B mRNA affects the reaction [MKLN1 mRNA alternative form promotes the reaction [the compound results in decreased expression of CDH1 protein]] (PMID 38460002)
- MKLN1 mRNA alternative form promotes the reaction [the compound results in decreased expression of CDH1 protein] (PMID 38460002)
- sodium bisulfide inhibits the reaction [the compound results in decreased expression of CDH1 protein] (PMID 30265375)
- MIR26B mRNA affects the reaction [MKLN1 mRNA alternative form promotes the reaction [the compound results in increased expression of CDK8 protein]] (PMID 38460002)
- MKLN1 mRNA alternative form promotes the reaction [the compound results in increased expression of CDK8 protein] (PMID 38460002)
- [the compound co-treated with Antigens, Dermatophagoides] results in decreased expression of CEACAM6 mRNA (PMID 34097952)
- CMA1 protein promotes the reaction [the compound results in increased expression of TGFB1 protein] (PMID 19969051)
- Saralasin inhibits the reaction [the compound results in increased expression of COL1A1 mRNA] (PMID 20035857)
- KRIT1 protein promotes the reaction [the compound results in increased expression of COL27A1 mRNA] (PMID 33495402)
- KRIT1 protein promotes the reaction [the compound results in increased expression of COL28A1 mRNA] (PMID 33495402)
- NFE2L2 protein promotes the reaction [the compound results in increased expression of COL28A1 mRNA] (PMID 33495402)
- Saralasin inhibits the reaction [the compound results in increased expression of COL3A1 mRNA] (PMID 20035857)
- Melatonin inhibits the reaction [the compound results in increased expression of COX2 protein] (PMID 37028639)
- WNT1 protein inhibits the reaction [the compound results in decreased expression of CRTC2 mRNA] (PMID 30171970)
- LGK974 inhibits the reaction [the compound affects the localization of CTNNB1 protein] (PMID 30205152)
- LGK974 inhibits the reaction [the compound results in increased expression of and results in decreased phosphorylation of CTNNB1 protein] (PMID 30205152)
- the compound results in increased expression of and results in decreased phosphorylation of CTNNB1 protein (PMID 30205152)
- WNT1 protein inhibits the reaction [the compound results in decreased expression of CTNNB1 mRNA] (PMID 30171970)
- WNT1 protein inhibits the reaction [the compound results in decreased expression of CTNNB1 protein] (PMID 30171970)
- mangiferin inhibits the reaction [the compound results in decreased expression of and affects the localization of CTNND1 protein] (PMID 24912632)
- mangiferin inhibits the reaction [the compound results in decreased expression of CTNND1 mRNA alternative form] (PMID 24912632)
- the compound results in decreased expression of and affects the localization of CTNND1 protein (PMID 24912632)
- [Celecoxib co-treated with the compound] results in increased expression of CTSD mRNA (PMID 33160981)
- Celecoxib inhibits the reaction [the compound results in increased expression of CTSD mRNA] (PMID 33160981)
- Acetylcysteine inhibits the reaction [the compound results in increased expression of CXCL8] (PMID 8123758)
- IL1B protein promotes the reaction [the compound results in increased expression of CXCL8 protein] (PMID 24609059)
- [the compound co-treated with Antigens, Dermatophagoides] results in increased expression of CXCL8 mRNA (PMID 34097952)
- the compound promotes the reaction [IL1B protein results in increased expression of CXCL8 protein] (PMID 24609059)
- [the compound results in increased activity of RELA protein] which results in increased expression of CXCL8 mRNA (PMID 20506652)
- acetovanillone inhibits the reaction [[the compound co-treated with Maneb] results in increased expression of CYBB mRNA] (PMID 30797899)
- diphenyleneiodonium inhibits the reaction [[the compound co-treated with Maneb] results in increased expression of CYBB mRNA] (PMID 30797899)
- [the compound co-treated with Maneb] results in increased expression of CYBB mRNA (PMID 30797899)
- [Mifepristone co-treated with NFE2L2 protein] inhibits the reaction [the compound results in increased expression of CYCS mRNA] (PMID 22736252)
- salubrinal inhibits the reaction [the compound affects the localization of CYCS protein] (PMID 20929985)
- [CYP2E1 protein co-treated with the compound] results in increased expression of KLF6 protein (PMID 22486562)
- Dicumarol inhibits the reaction [[CYP2E1 protein co-treated with the compound] results in increased expression of KLF6 protein] (PMID 22486562)
- S-ethyl glutathione inhibits the reaction [[CYP2E1 protein co-treated with the compound] results in increased expression of KLF6 protein] (PMID 22486562)
- Vitamin E inhibits the reaction [[CYP2E1 protein co-treated with the compound] results in increased expression of KLF6 protein] (PMID 22486562)
- DNAJC3 protein inhibits the reaction [the compound results in increased expression of DDIT3 mRNA] (PMID 31966674)
- DNAJC3 protein inhibits the reaction [the compound results in increased expression of DDIT3 protein] (PMID 31966674)
- EIF2S1 protein promotes the reaction [salubrinal inhibits the reaction [the compound results in increased expression of DDIT3 protein]] (PMID 28986289)
- Mn(III) 5,10,15,20-tetrakis(N-methylpyridinium-2-yl)porphyrin inhibits the reaction [the compound results in increased expression of DDIT3 protein] (PMID 30185695)
- salubrinal inhibits the reaction [the compound results in increased expression of DDIT3 protein] (PMID 19735704, 28986289)
- 6-bromoindirubin-3'-oxime promotes the reaction [the compound inhibits the reaction [TNFRSF10B protein binds to DDX3X protein]] (PMID 28414160)
- 6-bromoindirubin-3'-oxime promotes the reaction [the compound results in decreased expression of DDX3X protein modified form] (PMID 28414160)
- the compound inhibits the reaction [TNFRSF10B protein binds to DDX3X protein] (PMID 28414160)
- LGK974 inhibits the reaction [the compound results in increased transport of DIABLO protein] (PMID 30205152)
- oren gedoku to inhibits the reaction [the compound affects the localization of DIABLO protein modified form] (PMID 33383311)
- DNAJB1 protein results in decreased susceptibility to the compound (PMID 11359866)
- kaempferol inhibits the reaction [the compound results in increased expression of DUOX1 mRNA] (PMID 25177032)
- [Quercetin co-treated with the compound] results in increased expression of DUOX2 mRNA (PMID 22996356)
- WNT1 protein inhibits the reaction [the compound results in decreased expression of DVL2 mRNA] (PMID 30171970)
- WNT1 protein inhibits the reaction [the compound results in decreased expression of DVL2 protein] (PMID 30171970)
- salubrinal inhibits the reaction [the compound results in increased expression of EDEM1 protein] (PMID 19735704)
- EIF2S1 protein promotes the reaction [salubrinal inhibits the reaction [the compound results in increased expression of HSPA5 protein]] (PMID 28986289)
- salubrinal promotes the reaction [the compound results in increased expression of EIF2S1 protein modified form] (PMID 28986289)
- ERBB2 protein results in decreased susceptibility to the compound (PMID 25467193)
- NFE2L2 protein affects the reaction [ERBB2 protein results in decreased susceptibility to the compound] (PMID 25467193)
- the compound promotes the reaction [MAP3K5 protein results in increased phosphorylation of ERN1 protein] (PMID 20929985)
- [the compound co-treated with Antigens, Dermatophagoides] results in decreased expression of F13A1 mRNA (PMID 34097952)
- HPGD protein inhibits the reaction [the compound results in increased expression of FN1 protein] (PMID 35817254)
- THBS1 protein affects the reaction [the compound results in increased expression of FN1 protein] (PMID 30419666)
- [the compound co-treated with SOD2 protein] results in increased expression of FOS mRNA (PMID 10464329)
- the compound promotes the reaction [Iron binds to [FTL protein binds to FTMT protein]] (PMID 12644586)
- WNT1 protein inhibits the reaction [the compound results in decreased expression of FZD1 mRNA] (PMID 30171970)
- WNT1 protein inhibits the reaction [the compound results in decreased expression of FZD4 mRNA] (PMID 30171970)
- [the compound co-treated with Antigens, Dermatophagoides] results in increased expression of GADD45A mRNA (PMID 34097952)
- Acetylcysteine inhibits the reaction [the compound results in decreased expression of GCLC protein] (PMID 20851755)
- [alpha-Tocopherol co-treated with the compound] results in increased expression of GCLC mRNA (PMID 24530478)
- Meloxicam inhibits the reaction [the compound results in decreased expression of GCLC protein] (PMID 20851755)
- [alpha-Tocopherol co-treated with the compound] results in increased expression of GCLM mRNA (PMID 24530478)
- the compound affects the reaction [Bucladesine affects the expression of GDF3 mRNA] (PMID 31400064)
- the compound affects the reaction [Bucladesine affects the expression of GDF3 protein] (PMID 31400064)
- NGB protein inhibits the reaction [GLB-13 gene mutant form results in increased susceptibility to the compound] (PMID 23508993)
- NGB protein inhibits the reaction [[GLB-13 gene mutant form results in increased susceptibility to the compound] which results in increased abundance of Reactive Oxygen Species] (PMID 23508993)
- [Plant Extracts co-treated with the compound] results in increased expression of GPX1 mRNA (PMID 24141985)
- Plant Extracts inhibits the reaction [the compound results in decreased expression of GPX1 mRNA] (PMID 30243747)
- [the compound co-treated with naringenin] results in increased expression of GPX2 mRNA (PMID 24561720)
- [the compound co-treated with naringenin] results in increased expression of GPX3 mRNA (PMID 24561720)
- [the compound co-treated with Thioctic Acid] results in increased expression of GPX3 mRNA (PMID 23649336)
- NFE2L2 protein inhibits the reaction [the compound results in decreased expression of GPX4 protein] (PMID 37507096)
- [the compound co-treated with Maneb] results in decreased expression of GPX4 protein (PMID 30797899)
- [the compound co-treated with naringenin] results in increased expression of GPX5 mRNA (PMID 24561720)
- [Quercetin co-treated with the compound] results in increased expression of GPX5 mRNA (PMID 22996356)
- [the compound co-treated with naringenin] results in increased expression of GPX7 mRNA (PMID 24561720)
- mitoquinone inhibits the reaction [the compound results in increased cleavage of GSDMD protein] (PMID 38237652)
- SB 203580 inhibits the reaction [the compound results in increased cleavage of GSDMD protein] (PMID 38237652)
- 6-bromoindirubin-3'-oxime promotes the reaction [the compound results in decreased expression of GSK3A protein modified form] (PMID 28414160)
- 6-bromoindirubin-3'-oxime promotes the reaction [the compound inhibits the reaction [TNFRSF10B protein binds to GSK3B protein]] (PMID 28414160)
- 6-bromoindirubin-3'-oxime promotes the reaction [the compound results in decreased expression of GSK3B protein modified form] (PMID 28414160)
- the compound inhibits the reaction [TNFRSF10B protein binds to GSK3B protein] (PMID 28414160)
- WNT1 protein inhibits the reaction [the compound results in decreased phosphorylation of GSK3B protein] (PMID 30171970)
- Mn(III) 5,10,15,20-tetrakis(N-methylpyridinium-2-yl)porphyrin inhibits the reaction [the compound results in decreased activity of GSR protein] (PMID 30185695)
- the compound inhibits the reaction [naringenin results in increased expression of GSR mRNA] (PMID 24561720)
- [Plant Extracts co-treated with the compound] results in increased expression of GSR mRNA (PMID 24141985)
- GSTT1 protein affects the susceptibility to the compound (PMID 23045187)
- [the compound co-treated with Quercetin] results in increased expression of GSTZ1 mRNA (PMID 22996356)
- the compound inhibits the reaction [naringenin results in increased expression of GSTZ1 mRNA] (PMID 24561720)
- HFE gene polymorphism results in decreased susceptibility to the compound (PMID 33739421)
- HFE protein alternative form affects the reaction [the compound results in decreased expression of TOMM20 protein] (PMID 32540480)
- HFE protein alternative form affects the susceptibility to the compound (PMID 32540480)
- HIF1A protein affects the reaction [the compound results in decreased expression of TJP1 protein] (PMID 26781174)
- NFE2L2 mRNA promotes the reaction [the compound promotes the reaction [SIRT6 protein binds to HMOX1 gene]] (PMID 31216030)
- [the compound co-treated with Antigens, Dermatophagoides] results in increased expression of HMOX1 mRNA (PMID 34097952)
- [the compound co-treated with Ellagic Acid] results in increased expression of HMOX1 mRNA (PMID 23546295)
- [the compound co-treated with Ellagic Acid] results in increased expression of HMOX1 protein (PMID 23546295)
- [the compound co-treated with naringenin] results in increased expression of HMOX1 mRNA (PMID 24561720)
- [the compound co-treated with Quercetin] results in increased expression of HMOX1 mRNA (PMID 22996356)
- [the compound co-treated with Thioctic Acid] results in increased expression of HMOX1 mRNA (PMID 23649336)
- [the compound co-treated with Thioctic Acid] results in increased expression of HMOX1 protein (PMID 23649336)
- the compound promotes the reaction [SIRT6 protein binds to HMOX1 gene] (PMID 31216030)
- [Quercetin co-treated with the compound] results in increased expression of HMOX1 protein (PMID 22996356)
- Resveratrol promotes the reaction [the compound results in increased expression of HMOX1 mRNA] (PMID 22493042)
- Silymarin promotes the reaction [the compound results in increased expression of HMOX1 mRNA] (PMID 22709784)
- Silymarin promotes the reaction [the compound results in increased expression of HMOX1 protein] (PMID 22709784)
- [SIRT6 protein results in decreased susceptibility to the compound] inhibits the reaction [NFE2L2 protein binds to HMOX1 enhancer] (PMID 31216030)
- [SNCA protein co-treated with the compound co-treated with Dopamine] results in increased expression of HMOX1 protein (PMID 21735318)
- [HNRNPC protein binds to HNRNPC protein alternative form] which results in decreased susceptibility to the compound (PMID 16960656)
- HOTAIR mRNA affects the reaction [the compound results in increased expression of MMP2 protein] (PMID 34364922)
- MIR17 mRNA inhibits the reaction [the compound results in increased expression of HOTAIR mRNA] (PMID 34364922)
- HOXB13 protein results in increased susceptibility to the compound (PMID 24213000)
- HSPA1L protein results in decreased susceptibility to the compound (PMID 24887138)
- Mn(III) 5,10,15,20-tetrakis(N-methylpyridinium-2-yl)porphyrin inhibits the reaction [the compound results in increased expression of HSPA5 protein] (PMID 30185695)
- salubrinal inhibits the reaction [the compound results in increased expression of HSPA5 protein] (PMID 19735704, 28986289)
- LGK974 inhibits the reaction [the compound results in increased transport of HTRA2 protein] (PMID 30205152)
- oren gedoku to inhibits the reaction [the compound affects the localization of HTRA2 protein] (PMID 33383311)
- HTT protein affects the susceptibility to the compound (PMID 24634145)
- [[the compound co-treated with Ditiocarb] results in decreased activity of SOD1 protein] which results in increased expression of ICAM1 protein (PMID 10644010)
- [the compound results in increased activity of SOD1 protein] which results in decreased expression of ICAM1 protein (PMID 10644010)
- [the compound results in increased activity of SOD2 protein] which results in decreased expression of ICAM1 protein (PMID 10644010)
- [Mifepristone co-treated with NFE2L2 protein] inhibits the reaction [the compound results in decreased expression of IL10 protein] (PMID 22736252)
- [Mifepristone co-treated with NFE2L2 protein] inhibits the reaction [the compound results in increased expression of IL10 mRNA] (PMID 22736252)
- IL1A protein promotes the reaction [the compound results in increased expression of SOD1 protein] (PMID 8317554)
- IL1A protein promotes the reaction [the compound results in increased expression of SOD2 protein] (PMID 8317554)
- epigallocatechin gallate inhibits the reaction [the compound results in increased expression of and results in increased secretion of IL1B protein] (PMID 27890776)
- ethyl 6-(N-(2-chloro-4-fluorophenyl)sulfamoyl)cyclohex-1-ene-1-carboxylate inhibits the reaction [the compound results in increased expression of IL1B protein] (PMID 27890776)
- fasudil inhibits the reaction [the compound results in increased secretion of IL1B protein] (PMID 30088170)
- IL1B protein promotes the reaction [the compound results in increased expression of SOD1 protein] (PMID 8317554)
- IL1B protein promotes the reaction [the compound results in increased expression of SOD2 protein] (PMID 8317554)
- MT2A protein inhibits the reaction [the compound results in increased expression of IL1B mRNA] (PMID 34623211)
- [the compound co-treated with Antigens, Dermatophagoides] results in increased expression of IL1B mRNA (PMID 34097952)
- the compound results in increased expression of and results in increased secretion of IL1B protein (PMID 27890776, 28363843)
- TLR9 protein promotes the reaction [the compound results in increased expression of and results in increased secretion of IL1B protein] (PMID 28363843)
- TLR9 protein promotes the reaction [the compound results in increased expression of IL1B mRNA] (PMID 28363843)
- TNFAIP6 protein inhibits the reaction [the compound results in increased expression of IL1B mRNA] (PMID 24912639, 26313688)
- MT2A protein inhibits the reaction [the compound results in increased expression of IL1FMA mRNA] (PMID 34623211)
- [the compound co-treated with Antigens, Dermatophagoides] results in increased expression of IL1RN mRNA (PMID 34097952)
- betadex analog promotes the reaction [ferulic acid inhibits the reaction [the compound results in increased expression of IL22 protein]] (PMID 37615264)
- ferulic acid inhibits the reaction [the compound results in increased expression of IL22 protein] (PMID 37615264)
- [the compound co-treated with Antigens, Dermatophagoides] results in increased expression of IL23A mRNA (PMID 34097952)
- epigallocatechin gallate inhibits the reaction [the compound results in increased expression of and results in increased secretion of IL6 protein] (PMID 27890776)
- ethyl 6-(N-(2-chloro-4-fluorophenyl)sulfamoyl)cyclohex-1-ene-1-carboxylate inhibits the reaction [the compound results in increased expression of IL6 protein] (PMID 27890776)
- fasudil inhibits the reaction [the compound results in increased secretion of IL6 protein] (PMID 30088170)
- [ferulic acid co-treated with betadex analog] inhibits the reaction [the compound results in increased expression of IL6 protein] (PMID 37615264)
- [Mifepristone co-treated with NFE2L2 protein] inhibits the reaction [the compound results in increased expression of IL6 mRNA] (PMID 22736252)
- [Mifepristone co-treated with NFE2L2 protein] inhibits the reaction [the compound results in increased expression of IL6 protein] (PMID 22736252)
- NFE2L2 protein inhibits the reaction [the compound results in increased expression of IL6 protein] (PMID 22493042)
- [the compound results in increased activity of RELA protein] which results in increased expression of IL6 mRNA (PMID 20506652)
- the compound results in increased expression of and results in increased secretion of IL6 protein (PMID 27890776, 28474156)
- pyrazolanthrone inhibits the reaction [the compound results in increased expression of and results in increased secretion of IL6 protein] (PMID 28474156)
- Resveratrol inhibits the reaction [the compound results in increased expression of IL6 protein] (PMID 22493042)
- TNFAIP6 protein inhibits the reaction [the compound results in increased expression of IL6 mRNA] (PMID 24912639, 26313688)
- 1-(5-Isoquinolinesulfonyl)-2-Methylpiperazine inhibits the reaction [the compound results in increased expression of JUN mRNA] (PMID 7662713)
- [Antimycin A co-treated with the compound] results in increased expression of JUN protein (PMID 16237197)
- Dimethyl Sulfoxide inhibits the reaction [the compound results in increased expression of JUN mRNA] (PMID 7662713)
- [the compound co-treated with SOD2 protein] results in increased expression of JUN mRNA (PMID 10464329)
- pyrazolanthrone inhibits the reaction [the compound results in increased activity of JUN protein] (PMID 28474156)
- tempol inhibits the reaction [the compound results in increased expression of JUN mRNA] (PMID 7662713)
- WNT1 protein inhibits the reaction [the compound results in decreased expression of LEF1 mRNA] (PMID 30171970)
- [the compound co-treated with SOD2 protein] results in increased cleavage of LMNB1 protein (PMID 19100713)
- the compound inhibits the reaction [naringenin results in increased expression of LPO mRNA] (PMID 24561720)
- 3-(4-(morpholin-4-yl)-7H-pyrrolo(2,3-d)pyrimidin-5-yl)benzonitrile inhibits the reaction [[the compound co-treated with Maneb] results in increased phosphorylation of LRRK2 protein] (PMID 34897981)
- Acetylcysteine inhibits the reaction [[the compound co-treated with Maneb] results in increased phosphorylation of LRRK2 protein] (PMID 34897981)
- LRRK2 protein mutant form results in decreased susceptibility to the compound (PMID 26020005)
- LRRK2 protein results in decreased susceptibility to the compound (PMID 19625511)
- [the compound co-treated with Maneb] results in increased phosphorylation of LRRK2 protein (PMID 34897981)
- Plant Extracts inhibits the reaction [[the compound co-treated with Maneb] results in increased phosphorylation of LRRK2 protein] (PMID 34897981)
- the compound inhibits the reaction [Chloroquine results in increased expression of MAP1LC3B protein modified form] (PMID 26409479)
- [the compound co-treated with MAP3K5 protein] results in increased degradation of SQSTM1 protein (PMID 20929985)

Compound: Paraquat (MeSH D010269)
